Reaction: a proteinogenic amino acid (MNXM1075) + Peptides-holder (MNXM1091371) = Carboxypeptidase-T-Substrates (MNXM1091421) + H2O (WATER)
Not balanced or not checked.

The same reaction in each source database:
- ModelSEED: H2O + Carboxypeptidase-T-Substrates = Amino-Acids-20 + Peptides-holder

Names: carboxypeptidase T
EC numbers: 3.4.17.18 (carboxypeptidase T)
Source identifiers: ModelSEED rxn44452
MetaNetX MNXR185734
